SMRT-GPS2 corepressor pathway dysregulation coincides with obesity-linked adipocyte inflammation
SMRT-GPS2 corepressor pathway dysregulation coincides with obesity-linked adipocyte inflammation. Amine Toubal, et al. J Clin Invest. 2013 Jan 2;123(1):362-379. PMC3533285, F11

Based on integration of the present data into previous models, we propose the following. Metabolic excess/overnutrition triggers adipocyte hypertrophy, which — via lipid toxicity and/or ER stress — initiates inflammatory gene expression in adipocytes. Initiation may occur via direct activation of inflammatory signaling cascades and/or via epigenetic mechanisms linked to derepression. Our present work demonstrated that a subset of key inflammatory genes was induced by clearance of the SMRT-GPS2 complex (IL-6, IL-8, and MCP-1), promoting chromatin remodeling and recruitment of the transcriptional machinery (POL2 and TFIID). Subsequently, adipocyte-derived chemoattractants and cytokines stimulate immune cell activation that finally results in the chronic inflammatory status of obese adipose tissue. Both obesity-associated epigenetic alterations and inflammatory signaling are likely to cause downregulation of GPS2 and SMRT expression, in part via TWIST1. Improvement (resolution) of adipose tissue inflammation by TZD treatment or by gastric bypass–induced weight loss stimulates expression and activity of PPARγ, an upstream regulator of the TWIST1-SMRT-GPS2 cascade. Consequently, these interventions restore the expression and function of the SMRT-GPS2 corepressor complex at inflammatory genes in adipocytes, thereby acting antiinflammatory.

Automatic matches of the figure's words to Homo sapiens gene names (unchecked): GPS2, TWIST1, CXCL2
